Regulon: PaaR regulon
Organism: Leptothrix cholodnii SP-6
Source: RegPrecise 3
Regulator type: Transcription factor
Regulation mode: repressor
Size: 13 genes in 3 operons
Method: comparative genomics reconstruction; positions are relative to the first gene's start codon
Biological process: Phenylacetic acid degradation
Effector: Phenylacetyl-CoA
Regulator family: TetR
Regulator locus tag: Lcho_2402
Regulog: PaaR - Comamonadaceae

Regulated operons:
Operon paaY2
  Site: CTTGACCGACCGGTAGGTAAAT at -115 (score 5.5)
  paaY2 (Lcho_2406): phenylacetic acid degradation protein PaaY
Operon paaF-paaY-paaK-paaR-livK
  Site: ATTTACCTACCGGTCGGTCAAG at -42 (score 5.8)
  paaF (Lcho_2405): Enoyl-CoA hydratase (EC 4.2.1.17)
  paaY (Lcho_2404): thioesterase superfamily protein
  paaK (Lcho_2403): Phenylacetate-coenzyme A ligase (EC 6.2.1.30)
  paaR (Lcho_2402): Transcriptional regulator of phenylacetic acid degradation, TetR family
  livK (Lcho_2401): Putative branched-chain amino acid ABC transporter, substrate-binding component
Operon paaA-paaB-paaC-paaD-Lcho_3570-paaE-paaZ
  Site: ATTTACCGACCGGACGGTCAAT at -48 (score 6.3)
  paaA (Lcho_3574): Phenylacetate-CoA oxygenase, PaaA subunit
  paaB (Lcho_3573): Phenylacetate-CoA oxygenase, PaaB subunit
  paaC (Lcho_3572): Phenylacetate-CoA oxygenase, PaaC subunit
  paaD (Lcho_3571): Phenylacetate-CoA oxygenase, PaaD subunit
  Lcho_3570: hypothetical protein
  paaE (Lcho_3569): Probable phenylacetic acid degradation NADH oxidoreductase paaE (EC 1.-.-.-)
  paaZ (Lcho_3568): Aldehyde dehydrogenase (EC 1.2.1.3), PaaZ
